anandamide
Cricetulus griseus, Comparative Toxicogenomics Database, MeSH C078814

Interactions in context:
- [anandamide co-treated with CNR2 protein] results in increased phosphorylation of MAPK1 protein (PMID 31901889)
- [anandamide co-treated with CNR2 protein] results in increased phosphorylation of MAPK3 protein (PMID 31901889)
- iodopravadoline inhibits the reaction [[anandamide co-treated with CNR2 protein] results in increased phosphorylation of MAPK1 protein] (PMID 31901889)
- iodopravadoline inhibits the reaction [[anandamide co-treated with CNR2 protein] results in increased phosphorylation of MAPK3 protein] (PMID 31901889)
